ycsD
Bacillus subtilis 168, DBTBS 4.1

Genes
Genes Synonyms Direction Genome position Function COG ID
ycsD
+ 455346..455738 COG0764I

Operon evidence: Northern blotting (0.5 kb transcript)
Reference: BSORF

Promoters

No Data

Terminator

Terminator sequence Absolute position Position from stop codon Free energy [kcal/mol] Downstream of
AAAAAAACCCTTCACAACATTTTGTGAGGGGTTCTATTTTGTGTCGTAATC
     >>>>>>>>>>>>    <<<<<<<<<<<<
455743..455770
5..32
-19.9
ycsD
